Equation: S-hydroxy-S-oxy-L-cysteinyl-[peroxiredoxin] + [protein]-dithiol + ATP = S-hydroxy-L-cysteinyl-[peroxiredoxin] + [protein]-disulfide + ADP + phosphate
Participants:
- S-hydroxy-S-oxy-L-cysteinyl-[peroxiredoxin]: GENERIC:17976; reactive part S-hydroxy-S-oxo-L-cysteine residue (CHEBI:61974)
- [protein]-dithiol: GENERIC:10594; reactive part L-cysteine residue (CHEBI:29950, position C1); reactive part L-cysteine residue (CHEBI:29950, position C2)
- ATP [ATP(4−)]: CHEBI:30616; formula C10H12N5O13P3, charge -4; SMILES Nc1ncnc2c1ncn2[C@@H]1O[C@H](COP(=O)([O-])OP(=O)([O-])OP(=O)([O-])[O-])[C@@H](O)[C@H]1O
- S-hydroxy-L-cysteinyl-[peroxiredoxin]: GENERIC:13681; reactive part S-hydroxy-L-cysteine residue (CHEBI:61973)
- [protein]-disulfide: GENERIC:10593; reactive part L-cystine residue (CHEBI:50058)
- ADP [ADP(3−)]: CHEBI:456216; formula C10H12N5O10P2, charge -3; SMILES Nc1ncnc2c1ncn2[C@@H]1O[C@H](COP(=O)([O-])OP(=O)([O-])[O-])[C@@H](O)[C@H]1O
- phosphate [hydrogenphosphate]: CHEBI:43474; formula HO4P, charge -2; SMILES O=P([O-])([O-])O
Reaction SMILES (left to right): *N[C@@H](CS(=O)[O-])C(*)=O.*N[C@@H](CS)C(*)=O.*N[C@@H](CS)C(*)=O.NC1=NC=NC2=C1N=CN2[C@@H]1O[C@H](COP(=O)([O-])OP(=O)([O-])OP(=O)([O-])[O-])[C@@H](O)[C@H]1O>>*N[C@@H](CSO)C(*)=O.*N[C@@H](CSSC[C@H](N*)C(*)=O)C(*)=O.NC1=NC=NC2=C1N=CN2[C@@H]1O[C@H](COP(=O)([O-])OP(=O)([O-])[O-])[C@@H](O)[C@H]1O.O=P([O-])([O-])O
Status: approved, chemically balanced.

Enzymes curated in Swiss-Prot (6 proteins, 6 organisms):
- Drosophila melanogaster (Fruit fly): Srx (Q9VX10; experimental; PMID:33920774)
- Homo sapiens (Human): SRXN1 (Q9BYN0; experimental; PMID:15448164, PMID:15590625)
- Saccharomyces cerevisiae (strain ATCC 204508 / S288c) (Baker's yeast): SRX1 (P36077; experimental; PMID:14586471)
- Arabidopsis thaliana (Mouse-ear cress): SRX (Q8GY89)
- Mus musculus (Mouse): Srxn1 (Q9D975; by similarity)
- Schizosaccharomyces pombe (strain 972 / ATCC 24843) (Fission yeast): srx1 (Q9URV9; curator inference; PMID:15824112)

Literature: PMID:4586471, PMID:15448164, PMID:20176891, PMID:15590625

Enzyme classification: EC 1.8.98.2, sulfiredoxin
Gene Ontology function: GO:0032542 sulfiredoxin activity
Cross-references: MetaCyc 1.8.98.2-RXN
Rhea entry RHEA:17545.
